L-tryptophan biosynthesis in Pseudomonas putida (Arthrobacter siderocapsulatus)

Class: Amino-acid biosynthesis

Sub-pathway: L-tryptophan from chorismate
Step 1 of 5: Anthranilate synthase component 1, gene trpE, UniProt P20579, EC 4.1.3.27
  chorismate + L-glutamine = anthranilate + pyruvate + L-glutamate + H(+) [RHEA:21732]
  Cofactors: Mg(2+)
  Regulation: Feedback inhibited by tryptophan.
  Function: Part of a heterotetrameric complex that catalyzes the two-step biosynthesis of anthranilate, an intermediate in the biosynthesis of L-tryptophan. In the first step, the glutamine-binding beta subunit (TrpG) of anthranilate synthase (AS) provides the glutamine amidotransferase activity which generates ammonia as a substrate that, along with chorismate, is used in the second step, catalyzed by the large alpha subunit of AS (TrpE) to produce anthranilate. In the absence of TrpG, TrpE can synthesize anthranilate directly from chorismate and high concentrations of ammonia.
Step 1 of 5: Anthranilate synthase component 2, gene trpG, UniProt P00901, EC 4.1.3.27
  chorismate + L-glutamine = anthranilate + pyruvate + L-glutamate + H(+) [RHEA:21732]
  Function: Part of a heterotetrameric complex that catalyzes the two-step biosynthesis of anthranilate, an intermediate in the biosynthesis of L-tryptophan. In the first step, the glutamine-binding beta subunit (TrpG) of anthranilate synthase (AS) provides the glutamine amidotransferase activity which generates ammonia as a substrate that, along with chorismate, is used in the second step, catalyzed by the large alpha subunit of AS (TrpE) to produce anthranilate. In the absence of TrpG, TrpE can synthesize anthranilate directly from chorismate and high concentrations of ammonia.
Step 2 of 5: Anthranilate phosphoribosyltransferase, gene trpD, UniProt P20575, EC 2.4.2.18
  N-(5-phospho-beta-D-ribosyl)anthranilate + diphosphate = 5-phospho-alpha-D-ribose 1-diphosphate + anthranilate [RHEA:11768]
  Cofactors: Mg(2+)
  Function: Catalyzes the transfer of the phosphoribosyl group of 5-phosphorylribose-1-pyrophosphate (PRPP) to anthranilate to yield N-(5'-phosphoribosyl)-anthranilate (PRA).
  Evidence for the pathway: by sequence model
Step 4 of 5: Indole-3-glycerol phosphate synthase, gene trpC, UniProt P20578, EC 4.1.1.48
  1-(2-carboxyphenylamino)-1-deoxy-D-ribulose 5-phosphate + H(+) = (1S,2R)-1-C-(indol-3-yl)glycerol 3-phosphate + CO2 + H2O [RHEA:23476]
Step 5 of 5: Tryptophan synthase alpha chain, gene trpA, UniProt P11081, EC 4.2.1.20
  (1S,2R)-1-C-(indol-3-yl)glycerol 3-phosphate + L-serine = D-glyceraldehyde 3-phosphate + L-tryptophan + H2O [RHEA:10532]
  Function: The alpha subunit is responsible for the aldol cleavage of indoleglycerol phosphate to indole and glyceraldehyde 3-phosphate.
  Evidence for the pathway: by sequence model
Step 5 of 5: Tryptophan synthase beta chain, gene trpB, UniProt P11080, EC 4.2.1.20
  (1S,2R)-1-C-(indol-3-yl)glycerol 3-phosphate + L-serine = D-glyceraldehyde 3-phosphate + L-tryptophan + H2O [RHEA:10532]
  Cofactors: pyridoxal 5'-phosphate
